L-valine biosynthesis in Burkholderia orbicola (strain AU 1054)

Class: Amino-acid biosynthesis

Sub-pathway: L-valine from pyruvate
Step 2 of 4: Ketol-acid reductoisomerase (NADP(+)), gene ilvC (Bcen_1652), UniProt Q1BUZ9, EC 1.1.1.86
  (2R)-2,3-dihydroxy-3-methylbutanoate + NADP(+) = (2S)-2-acetolactate + NADPH + H(+) [RHEA:22068]
  (2R,3R)-2,3-dihydroxy-3-methylpentanoate + NADP(+) = (S)-2-ethyl-2-hydroxy-3-oxobutanoate + NADPH + H(+) [RHEA:13493]
  Cofactors: Mg(2+)
  Function: Involved in the biosynthesis of branched-chain amino acids (BCAA). Catalyzes an alkyl-migration followed by a ketol-acid reduction of (S)-2-acetolactate (S2AL) to yield (R)-2,3-dihydroxy-isovalerate. In the isomerase reaction, S2AL is rearranged via a Mg-dependent methyl migration to produce 3-hydroxy-3-methyl-2-ketobutyrate (HMKB). In the reductase reaction, this 2-ketoacid undergoes a metal-dependent reduction by NADPH to yield (R)-2,3-dihydroxy-isovalerate.
  Evidence for the pathway: by sequence model
